Regulator: carbachol
Type: chemical
Organism: Homo sapiens
Identifier: CHEBI:3385

Targets:
1. carbachol (chemical) up-regulates the activity of CHRM1 by chemical activation. PMID 9224827
2. carbachol (chemical) up-regulates the activity of CHRM2 by chemical activation. PMID 9224827
3. carbachol (chemical) up-regulates the activity of CHRM3 by chemical activation. PMID 9224827
4. carbachol (chemical) up-regulates the activity of CHRM4 by chemical activation. PMID 9224827